Regulon: YwzG regulon
Species: Streptococcus sanguinis SK36
Database: RegPrecise 3
Biological process: Transport
Regulator family: PadR
Regulator locus tag: SSA_2336
Regulog: YwzG - Streptococcaceae
Regulator type: Transcription factor
Regulation mode: repressor
Size: 3 genes in 1 operons
Method: comparative genomics reconstruction; positions are relative to the first gene's start codon

Regulated operons:
Operon ywzG-lp_3217-lp_3218
  Site: TATATAAAAATTTTATATA at -102 (score 7.1)
  ywzG (SSA_2336): Predicted transcriptional regulator, PadR family
  lp_3217 (SSA_2337): Predicted integral membrane protein
  lp_3218 (SSA_2338): Conserved hypothetical protein
